Regulon: S15 regulon
Species: Erwinia carotovora subsp. atroseptica SCRI1043
Database: RegPrecise 3
Biological process: Ribosome biogenesis
Regulator family: RF00114
Regulog: S15 - Enterobacteriales
Regulator type: RNA regulatory element
Size: 1 genes in 1 operons
Method: comparative genomics reconstruction; positions are relative to the first gene's start codon

Regulated operons:
Operon rpsO
  Element: TGGGTGGCTGAATTA... at -59 (score 106.2)
  rpsO (ECA0715): SSU ribosomal protein S15p (S13e)
